S100a13 (MGI:MGI:109581)
GO-CAM causal activity model. Organism: Mus musculus.

Other statements:
- S100a13 (located in extracellular region) [PMID 19233122]